copper pyruvaldehyde bis(N(4)-methylthiosemicarbazone) complex
Homo sapiens, Comparative Toxicogenomics Database, MeSH C052629

Copper pyruvaldehyde bis(N(4)-methylthiosemicarbazone) complex binds to protein:
- ALB (PMID 18937368)

Interactions in context:
- [Warfarin binds to ALB protein] inhibits the reaction [copper pyruvaldehyde bis(N(4)-methylthiosemicarbazone) complex binds to ALB protein] (PMID 18937368)
